Fusidic acid (cpd04095) in ModelSEED biochemistry

formula C31H47O6, charge -1, mass 515.0; SMILES CC(=O)O[C@H]1C[C@@]2(C)[C@@H](C[C@@H](O)[C@H]3[C@@]4(C)CC[C@@H](O)[C@@H](C)[C@@H]4CC[C@@]32C)/C1=C(\CCC=C(C)C)C(=O)[O-]; InChIKey IECPWNUMDGFDKC-MZJAQBGESA-M

Synonyms: (2Z)-2-[(17Z)-16beta-acetoxy-3alpha,11alpha-dihydroxy-4alpha,8alpha,10,14beta-tetramethyl-5alpha,9beta,13alpha-gonan-17-ylidene]-6-methylhept-5-enoate; fusidate; fusidine; ramycin

KEGG C06694; MetaCyc CPD0-1606; ChEBI 71321; BiGG fusa

Formed in:
- H+ [outside] + Fusidic acid [inside] <=> H+ [inside] + Fusidic acid [outside] (rxn50342)
- Fusidic acid [inside] <=> Fusidic acid [outside] (rxn50343)